MNXR163469: reaction in the MetaNetX namespace

Reaction: (10bS,4aR)-noroxomaritidine = (4aR,10bS)-Normaritidine
Not balanced or not checked.

The same reaction in each source database:
- KEGG R11754: (4aR,10bS)-Noroxomaritidine <=> (4aR,10bS)-Normaritidine
